Organism: Aspergillus niger ATCC 1015
Core enzymes: NRPS-PKS

Genes, in cluster order
- AnOMT (ASPNIDRAFT_41845; EHA27897.1; 250 aa, -): methyltransferase AnOMT
- AnATPKS (ASPNIDRAFT_41846; EHA27898.1; 1854 aa, +): nonribosomal peptide synthetase-polyketide synthase AnATPKS

References: PMID 32159958, doi:10.1021/acs.jnatprod.9b00989

The cluster makes pyrophen (FunBGCs FBGC00324).